S-Octyl GSH
KEGG compound C11302
Also called: S-Octyl glutathione

Properties:
- Formula: C18H33N3O6S
- Exact mass: 419.209
- Mol weight: 419.5361

Cross-references:
- PubChem: 13477
- PDB-CCD: GTY[PDBj]
- NIKKAJI: J388.279I
